MNXR151340: Fatty acid CoA ligase octadecenoate

Reaction: diphosphate (MNXM11) + (9Z)-octadecenoyl-CoA (MNXM1364155) + AMP (MNXM728294) = (9Z)-octadecenoate (MNXM1364393) + ATP (MNXM3) + CoA (MNXM727276)
Mass and charge balanced.
Compounds:
- diphosphate (MNXM11; chebi:33019), HO7P2, charge -3, SMILES [H]OP(=O)([O-])OP(=O)([O-])[O-]
- (9Z)-octadecenoyl-CoA (MNXM1364155; chebi:57387), C39H64N7O17P3S, charge -4, SMILES CCCCCCCC/C=C\CCCCCCCC(=O)SCCNC(=O)CCNC(=O)[C@H](O)C(C)(C)COP(=O)([O-])OP(=O)([O-])OC[C@H]1O[C@@H](N2C=NC3=C2N=CN=C3N)[C@H](O)[C@@H]1OP(=O)([O-])[O-]
- AMP (MNXM728294; chebi:456215), C10H12N5O7P, charge -2, SMILES NC1=NC=NC2=C1N=CN2[C@@H]1O[C@H](COP(=O)([O-])[O-])[C@@H](O)[C@H]1O
- (9Z)-octadecenoate (MNXM1364393; chebi:30823), C18H33O2, charge -1, SMILES CCCCCCCC/C=C\CCCCCCCC(=O)[O-]
- ATP (MNXM3; chebi:30616), C10H12N5O13P3, charge -4, SMILES NC1=NC=NC2=C1N=CN2[C@@H]1O[C@H](COP(=O)([O-])OP(=O)([O-])OP(=O)([O-])[O-])[C@@H](O)[C@H]1O
- CoA (MNXM727276; chebi:57287), C21H32N7O16P3S, charge -4, SMILES CC(C)(COP(=O)([O-])OP(=O)([O-])OC[C@H]1O[C@@H](N2C=NC3=C2N=CN=C3N)[C@H](O)[C@@H]1OP(=O)([O-])[O-])[C@@H](O)C(=O)NCCC(=O)NCCS
EC numbers: 6.2.1.3 (long-chain-fatty-acid--CoA ligase)

The same reaction in each source database:
- BiGG FACOAL181 (Fatty acid CoA ligase octadecenoate): AMP C10H12N5O7P + Octadecenoyl-CoA (n-C18:1CoA) + Diphosphate = ATP C10H12N5O13P3 + Coenzyme A + Octadecenoate (n-C18:1)
- BiGG r1255 (EC:6.2.1.3): AMP C10H12N5O7P + Diphosphate + Octadecenoyl-CoA (n-C18:1CoA) = Coenzyme A + ATP C10H12N5O13P3 + Octadecenoate (n-C18:1)
- MetaCyc RXN-9644: oleate + coenzyme A + ATP => oleoyl-CoA + AMP + diphosphate
- Rhea 33607: (9Z)-octadecenoate + ATP + CoA = (9Z)-octadecenoyl-CoA + AMP + diphosphate
- SABIO-RK 10317: ATP + Coenzyme A + Oleate = Diphosphate + AMP + Oleoyl-CoA
- ModelSEED rxn12282 (RXN-9644.c; acyl coa transferase (c18:1(c9))): ATP + CoA + Oleate = PPi + AMP + H+ + cis-octadec-9-enoyl-coa
- ModelSEED rxn25734 (RXN-9644.d; acyl coa transferase (c18:1(c9))): ATP + CoA + Oleate = PPi + AMP + H+ + cis-octadec-9-enoyl-coa
- ModelSEED rxn32436 (RXN-9644; rxn1398_p): ATP + CoA + Oleate = PPi + AMP + H+ + Oleoyl-CoA
- ModelSEED rxn32438 (RXN-9644; rxn1398_r): ATP + CoA + Oleate = PPi + AMP + H+ + Oleoyl-CoA
- ModelSEED rxn32444 (RXN-9644; rxn1398_c): ATP + CoA + Oleate = PPi + AMP + H+ + Oleoyl-CoA
- ModelSEED rxn32459 (RXN-9644; rxn1398_x): ATP + CoA + Oleate = PPi + AMP + H+ + Oleoyl-CoA
- ModelSEED rxn34955 (long-chain acyl-CoA synthetase (18:1(9Z)); R_FACOAL181): ATP + CoA + octadecenoate (18:1(9Z)) = PPi + AMP + Oleoyl-CoA
- VMH FACOAL181: ATP + Coenzyme A + octadecenoate (n-C18:1) => Diphosphate + AMP + Octadecenoyl-CoA (n-C18:1CoA)
- VMH FACOAL181i: ATP + Coenzyme A + octadecenoate (n-C18:1) => AMP + Diphosphate + Octadecenoyl-CoA (n-C18:1CoA)
- VMH r1255: ATP + Coenzyme A + octadecenoate (n-C18:1) => AMP + Diphosphate + Octadecenoyl-CoA (n-C18:1CoA)
